3-glc, 28-glc medicagenic acid (cpd28846) in ModelSEED biochemistry

formula C42H66O16, charge 0, mass 826.974

Formed in:
- CPD2GG-5240 <=> 3-glc, 28-glc medicagenic acid (rxn28836, EC 2.4.-.-)
Consumed in:
- H2O + ATP + Malonyl-CoA + 3-glc, 28-glc medicagenic acid <=> CoA + PPi + AMP + 3-glc, 28-glc-malonyl medicagenic acid (rxn28837, EC 2.3.1.-)